The Ferrous Iron Uptake (FeoB) Family (TC 9.A.8)
================================================

Transporter Classification Database family. Class 9: Incompletely Characterized Transport Systems; subclass 9.A: Recognized transporters of unknown biochemical mechanism.

The FeoB protein of E. coli is an integral membrane protein of 773 amino acyl residues which is predicted to span the membrane 8-13 times as α-helices (Kammler et al., 1993). Homologous proteins are encoded within the genomes of many bacteria and archaea. The E. coli protein possesses an N-terminal 300 amino acyl residue hydrophilic domain that bears at its N-terminus a regulatory ATP/GTP binding motif as well as an S domain. The N-terminal hydrophilic domain is homologous to prokaryotic and eukaryotic GTP binding proteins including the E. coli Era protein (P06616). GTP binding is required for efficient Fe2+ uptake, but GTP is hydrolyzed very slowly (Marlovits et al., 2002). The C-terminal transmembrane domain of FeoB catalyzes transport (Hantke, 2003; Hung et al. 2012). Transport is probably regulated by or energized by the N-terminal intramolecular G-protein-like domain. Based on x-ray crystallographic data, the G-doman transmits information to the transmembrane domain in a fashion possibly similar to energy transfer in ABC transporters (Köster et al., 2009). Biochemical analyses demonstrated that the GTPase activity of FeoB is activated by K+, which leads to a 20-fold acceleration in its hydrolysis rate (Ash et al. 2010). Analysis of the structure identified a conserved asparagine residue likely to be involved in K+ coordination, and mutation of this residue abolished K+-dependent activation. Ash et al. (2010) suggested that this, together with a second asparagine residue that is critical for the structure of the Switch I loop, allows K+-dependent activation in G proteins. The accelerated hydrolysis rate opens up the possibility that FeoB might indeed function as an active transporter. Iron uptake in eukaryotes has been reviewed (Sherman et al. 2018) as has that in prokaryotes (Sestok et al. 2018). Thus the mechanism of energy coupling to FeoB transport is an open question.

A FeoB homologue is present in Helicobacter pylori. This system takes up Fe2+ with high affinity (0.5 μM) in a process that is inhibited by FCCP, DCCD and vanadate, indicating that uptake is energized by ATP or GTP hydrolysis (Velayudhan et al., 2000). Fe3+ is first converted to Fe2+ by an extracytoplasmic Fe3+ reductase, and the resultant Fe2+ is taken up by FeoB. FeoB appears to provide the major pathway for Fe2+ uptake in H. pylori and C. perfringens, and it is essential for colonization of the murine gastric mucosa in H. pylori. A similar FeoB homologue in the spirochete Leptospira biflexa has been implicated in Fe2+ uptake (Louvel et al., 2005). A general protocol for the expression and purification of the intact transmembrane FeoBs from several bacteria has been described (Sestok et al. 2022). Additionally, seasonal patterns in microbial carbon and iron transporter expression in the Southern Ocean has been examined (Debeljak et al. 2023).

Prokaryotic FeoB proteins are involved in G protein coupled Fe2+ transport. They are unique in that the G protein is directly tethered to the membrane domain. Guilfoyle et al., 2009 reported the structure of the soluble domain of FeoB, including the G protein domain, and its assembly into a trimer. Comparisons between nucleotide free and liganded structures reveal the closed and open state of a central cytoplasmic pore, respectively. In addition, these data provide the first observation of a conformational switch in the nucleotide-binding G5 motif, defining the structural basis for GDP release. From these results, structural parallels are drawn to eukaryotic G protein coupled membrane processes (Guilfoyle et al., 2009). Diverse gut bacteria communities protect against harmful pathogens by nutrient blocking.

The Feo transport system consists of three proteins: FeoA, FeoB, and FeoC. The N-terminal domain (N-FeoB) has been shown to form a trimeric pore that may function as a Fe2+ gate. FeoC is a small winged-helix protein possessing four conserved cysteine residues with a consensus sequence that may provide binding sites for an [Fe-S]-cluster. Therefore, FeoC may be an [Fe-S]-cluster-dependent regulator that directly controls transcription of the feo operon. Hung et al. (2012) showed that Klebsiella pneumoniae FeoC (KpFeoC) forms a tight complex with the intracellular N-terminal domain of FeoB (KpNFeoB). The crystal structure of the complex revealed that KpFeoC binds to KpNFeoB between the switch II region of the G-protein domain and the effector S domain, and that the long KpFeoC W1 loop lies above the KpNFeoB nucleotide-binding site. These interactions suggest that KpFeoC modulates guanine nucleotide-mediated signal transduction. Binding of KpFeoC disrupts pore formation by interfering with KpNFeoB trimerization. Thus, KpFeoC may play a crucial role in regulating Fe2+ transport as well as gene regulation. FeoA is a 75aa protein homologous to the N-terminus of FeoB2 of Porphyromonas gingivalis (TC#9.A.8.1.6) and some similarity to an internal hydrophilic segment of the RND heavy metal porter, CzcA of Myxococcus xanthus (TC#2.A.6.1.7).

In Vibrio cholerae the feo operon consists of three genes, feoABC. feoB encodes an 83 kDa protein with an amino terminal GTPase domain and a carboxy terminal domain predicted to be embedded in the inner membrane. In V. cholerae, FeoA and FeoC, as well as the more highly conserved FeoB, are all required for iron acquisition (Weaver et al. 2013). FeoC interacts with the cytoplasmic domain of FeoB, and two conserved amino acids in FeoC were found to be necessary for the interaction with FeoB

FeoB normally consists of a cytoplasmic soluble domain termed NFeoB and a C-terminal polytopic transmembrane domain. NFeoB has two structural subdomains: a canonical GTPase domain and a five-helix helical domain. The GTPase domain hydrolyses GTP to GDP through a well characterized mechanism, a process which is required for Fe2+ transport. The structure of the cytoplasmic domain of FeoB from Gallionella capsiferriformans has been determined (Deshpande et al. 2013). The G. capsiferriformans NFeoB structure does not contain a helical domain, and the crystal structures of both the apo and GDP-bound protein reveals a domain-swapped dimer. I

Insertional inactivation of feoB in C. perfringens yielded altered growth properties and a markedly reduced total iron and manganese content compared to the wild type. Thus, under anaerobic conditions, FeoB is the major protein required for iron uptake into the cell and it may play an important role in the pathogenesis of C. perfringens infections (Awad et al. 2016).

Bacterial FeoBs possess either GTPase or an NTPase with substrate promiscuity. This difference in nucleotide preference alters cellular requirements for monovalent and divalent cations. While the hydrolytic activity of the GTP-dependent FeoBs was stimulated by potassium, the action of the NTP-dependent FeoBs was not. Mutation of Asn11, having a role in potassium-dependent GTP hydrolysis, changed nucleotide specificity of the NTP-dependent FeoB, resulting in loss of ATPase activity (Shin et al. 2020).

Feo transporters are the most widespread systems for ferrous iron uptake in bacteria and are critical for virulence in some species. The canonical architecture of Feo consists of a large transmembrane nucleoside triphosphatase (NTPase) protein, FeoB, and two small accessory cytoplasmic proteins, FeoA and FeoC. Gómez-Garzón et al. 2022 conducted comparative analyses of Feo protein sequences. They found that FeoC, while absent in most lineages, is largely present in the γ-proteobacteria although its sequence is poorly conserved. FeoC may couple FeoB NTPase activity with pore opening and was an ancestral element that has been dispensed with through mutations in FeoA and FeoB. FeoC-independent mutants of the Vibrio cholerae Feo system were isolated, and the Shewanella oneidensis FeoAB does not require FeoC; thus, the Vibrio FeoC sequences may resemble transitional forms on an evolutionary pathway toward FeoC-independent transporters. FeoC may have different functions in different species that retain this protein, and the loss of FeoC may be promoted by mutations in FeoA or by the fusion of FeoA and FeoB (Gómez-Garzón et al. 2022).

The generalized transport reaction catalyzed by FeoB is presumably:

Fe2+ (out) + energy (GTP hydrolysis) → Fe2+ (in)